Increase, Oxidative Stress leads to Increase, DNA damage
Key event relationship 3267, AOP-Wiki
Upstream event: Increase, Oxidative Stress
Downstream event: Increase, DNA damage

Part of:
- Estrogen receptor activation leading to breast cancer (AOP 200)
- Ionizing radiation leads to reduced reproduction in Eisenia fetida via reduced spermatogenesis and cocoon hatchability (AOP 444)